Receptor: PDGFD
Organism: Homo sapiens
Protein name: Platelet-derived growth factor D

Ligands in cell-cell communication lists:
1. SPARC (SPARC): listed by OmniPath ligrecextra; inhibition